# POLK
Organism: Homo sapiens
Identifier: Q9UBT6
Protein name: DNA polymerase kappa

Regulation collected from pathway and interaction resources:
- CDKN1A (Cyclin-dependent kinase inhibitor 1) inhibits POLK [SPIKE; PMID 16678112]
- CREB1 (Cyclic AMP-responsive element-binding protein 1) activates POLK [SPIKE; PMID 17099721]
- SP1 (Transcription factor Sp1) activates POLK [SPIKE; PMID 17099721]
- TP53 (Cellular tumor antigen p53) inhibits POLK [KEGG, SPIKE; PMID 16678112]
- Signalling regulators without a cited paper, each activates POLK: DDR1, TESK2 [Wang]
- AR (Androgen receptor) regulates transcription of POLK [HTRIdb; PMID 20610535]
- HSF1 (Heat shock factor protein 1) induces transcription of POLK [ExTRI, TRRUST, DoRothEA confidence D; PMID 22227292]
- TP53 (Cellular tumor antigen p53) inhibits (majority of sources) or activates POLK [ExTRI, GEREDB, KEGG, KEGG-MEDICUS; PMID 15202001]
- Small molecules without a cited paper, each acts on POLK: 11296583, 259331, 30323, 31703, 4212, 42890 [CancerDrugsDB]
- Binding partners, no direction known: PCNA [BioGRID, ELM, HINT, SPIKE; PMID 22157819, 19208623, 26903512, 34667155, 16611994]; REV1 [ELM, HINT, HPRD, Lit-BM-17, SPIKE; PMID 19170759, 23143872, 23220741, 24409475, 26982350, 15189446, 15380106, 22859295, 26903512]

Intercellular roles and location: intracellular